References for The Mixed Lineage Kinase Domain-like (MLKL) Family (TC 1.A.105)

Xia, B., S. Fang, X. Chen, H. Hu, P. Chen, H. Wang, and Z. Gao. (2016). MLKL forms cation channels. Cell Res 26: 517-528.